Regulon: PreQ1 regulon
Species: Geobacillus kaustophilus HTA426
Database: RegPrecise 3
Biological process: Queuosine biosynthesis
Effector: Pre-queuosine1
Regulator family: RF00522
Regulog: PreQ1 - Bacillales
Regulator type: RNA regulatory element
Size: 4 genes in 1 operons
Method: comparative genomics reconstruction; positions are relative to the first gene's start codon

Regulated operons:
- queC-queD-queE-queF. Element: CGGGAGAGGTTTCTA... at -116 (score 43.7). Genes: queC (GK0975): Queuosine Biosynthesis QueC ATPase; queD (GK0976): Queuosine biosynthesis QueD, PTPS-I; queE (GK0977): Queuosine Biosynthesis QueE Radical SAM; queF (GK0978): NADPH dependent preQ0 reductase.
